Immunologic synapse
Type 1 diabetes and polyglandular autoimmune syndrome: A review. Martin P Hansen, et al. World J Diabetes. 2015 Feb 15;6(1):67-79. PMC4317318, Figure 2

Immunologic synapse. This schematic depicts T cell activation and how it is influenced by expression of common susceptibility genes. Shared susceptibility genes for autoimmune thyroid disease and type 1 diabetes are involved in the immunological synapse. HLA-DR molecules present autoantigens to T cells, CTLA-4 expression suppresses T cell activation, PTPN22 expression negatively influences the T cell receptor (TCR) signaling pathway and FOXP3 expression regulates the differentiation of regulatory T cells (modified according to ref.[124]). APC: Antigen presenting cell; CTLA-4: Cytotoxic T lymphocyte antigen 4; HLA: Human leukocyte antigen; PTPN22: Protein tyrosine phosphatase non-receptor type 22; FOXP3: Forkhead box protein P3.

Text mining of the figure suggests these Homo sapiens genes: FOXP3, CD28, PTPN22, APC
